Caption: Pathophysiological mechanisms of neurodegeneration: dopamine depletion (left) and loss of proteostasis (right) in damaged midbrain substantia nigra pars compacta dopaminergic neurons. Upon dopaminergic neurodegeneration, surviving neurons activate compensatory mechanisms to maintain striatal DA concentrations and keep normal motor regulation. Such mechanisms include increased dopaminergic metabolism, alterations in D2Rs, reduced DAT expression, and an increment in DA diffusion. Nonetheless, if neurodegeneration continues, DA depletion translates into a disrupted regulation of motor control and, hence, symptoms. Such neurodegeneration is caused, among other factors, due to the loss of proteostasis. When misfolded into a β-sheet composition due to mutations, pH, or chaperon alterations, α-syn can aggregate. This aggregation disrupts the UPP and ALP proteolytic pathways (inhibiting misfolded α-syn degradation); stresses the ER activating the UPR; causes mitochondrial dysfunction, which generates toxic ROS species that further facilitate α-syn aggregation; alters normal synaptic processes (synaptopathy), which in turn causes a DA depletion; and creates fibrils that travel through axons (axonopathy) into the cytoplasm, where fibrils sequester organelles and proteins to form LBs. Consequently, α-syn misfolding and aggregation generate neurotoxicity in dopaminergic neurons, causing the vicious degeneration cycle observed in PD. DA: dopamine; D1R: dopamine 1 receptor; D2R: dopamine 2 receptor; DAT: dopamine transporter; α-syn: alpha-synuclein; ER: endoplasmic reticulum; UPR: unfolded protein response; UPP: ubiquitin-proteasome pathway; ALP: autophagy-lysosomal pathway; ROS: reactive oxygen species; PD: Parkinson’s disease. Figure made in BioRender.com.
Paper: Nanomedicine in the Face of Parkinson’s Disease: From Drug Delivery Systems to Nanozymes. Francisco J. Padilla-Godínez, et al. Cells. 2022 Nov;11(21):3445. PMC9657131, F2
Pathway figure: Nanomedicine in the Face of Parkinson’s Disease: From Drug Delivery Systems to Nanozymes
